DUOX2: innate immunity interactions
Curated in InnateDB. Organism: Homo sapiens.

DUOX2 interacts with NOD2 (physical association). anti tag coimmunoprecipitation, kidney cell line, PMID 19759286; coimmunoprecipitation, epithelial cell, colorectal adenocarcinoma cell line, PMID 19759286
DUOX2 interacts with RELA (physical association; DUOX2 dna). chromatin immunoprecipitation assay, epithelial cell of pancreas, pancreatic adenocarcinoma cell line, PMID 23296709